# Draxin
Organism: Mus musculus
Protein name: Draxin

Receptors in cell-cell communication lists:
Dcc (Netrin receptor DCC): listed by CellTalkDB, ConnectomeDB2025, LIANA mouse consensus; inferred from the human pair; PMID 21957262, 29503192
Lrp6 (Low-density lipoprotein receptor-related protein 6): listed by ConnectomeDB2025; PMID 19857465
Q8BQD1: listed by OmniPath ligrecextra; inhibition
Wnt1 (Proto-oncogene Wnt-1): listed by OmniPath ligrecextra; inhibition
Wnt10a (Protein Wnt-10a): listed by OmniPath ligrecextra; inhibition
Wnt10b (Protein Wnt-10b): listed by OmniPath ligrecextra; inhibition
Wnt16 (Protein Wnt-16): listed by OmniPath ligrecextra; inhibition
Wnt2 (Protein Wnt-2): listed by OmniPath ligrecextra; inhibition
Wnt2b (Protein Wnt-2b): listed by OmniPath ligrecextra; inhibition
Wnt3 (Proto-oncogene Wnt-3): listed by OmniPath ligrecextra; inhibition
Wnt3a (Protein Wnt-3a): listed by OmniPath ligrecextra; inhibition
Wnt4 (Protein Wnt-4): listed by OmniPath ligrecextra; inhibition
Wnt6 (Protein Wnt-6): listed by OmniPath ligrecextra; inhibition
Wnt7a (Protein Wnt-7a): listed by OmniPath ligrecextra; inhibition
Wnt7b (Protein Wnt-7b): listed by OmniPath ligrecextra; inhibition
Wnt8a (Protein Wnt-8a): listed by OmniPath ligrecextra; inhibition
Wnt9a (Protein Wnt-9a): listed by OmniPath ligrecextra; inhibition
Wnt9b (Protein Wnt-9b): listed by OmniPath ligrecextra; inhibition